MNXR187986: reaction in the MetaNetX namespace

Reaction: 2 an oxidized c-type cytochrome [side 1] + a ubiquinol [side 2] = 2 Cytochromes-C-Reduced [side 1] + a ubiquinone [side 2]
Not balanced or not checked. Transport between compartments.
Compounds:
- an oxidized c-type cytochrome (MNXM230; metacycM:Cytochromes-C-Oxidized), C34H32FeN4O4S2*2, charge -1, SMILES [*]SC(C)C1=C(C)C2=CC3=C(C(C)S[*])C(C)=C4C=C5C(C)=C(CCC(=O)[O-])C6=[N+]5[Fe-]5(N7C(=CC1=[N+]25)C(C)=C(CCC(=O)[O-])C7=C6)N43
- a ubiquinol (MNXM732273; metacycM:Ubiquinols), C14H19O4*, charge 0, SMILES [*]C/C(C)=C/CC1=C(C)C(O)=C(OC)C(OC)=C1O
- Cytochromes-C-Reduced (MNXM537; seedM:cpd26785), C34H32FeN4O4S2*2, charge -2, SMILES [*]SC(C)C1=C(C)C2=CC3=C(C(C)S[*])C(C)=C4C=C5C(C)=C(CCC(=O)[O-])C6=[N+]5[Fe-2]5(N2C1=CC1=C(C)C(CCC(=O)[O-])=C([CH+]6)N15)N43
- a ubiquinone (MNXM731778; metacycM:Ubiquinones), C14H17O4*, charge 0, SMILES [*]C/C(C)=C/CC1=C(C)C(=O)C(OC)=C(OC)C1=O

The same reaction in each source database:
- ModelSEED rxn48410: 2 Cytochromes-C-Oxidized [outside] + Ubiquinols [inside] = 2 H+ [inside] + 2 Cytochromes-C-Reduced [outside] + Ubiquinones [inside]
